tert-butylbicyclophosphorothionate
Drosophila melanogaster, Comparative Toxicogenomics Database, MeSH C037476

Interactions in context:
- RDL protein mutant form affects the susceptibility to tert-butylbicyclophosphorothionate (PMID 7527461)
- tert-butylbicyclophosphorothionate inhibits the reaction [gamma-Aminobutyric Acid results in increased activity of RDL protein] (PMID 9014156)
